# Hypercalcemia
Organism: Homo sapiens
Source: DisGeNet, disease

Members (13):
- CALCA, CALCR, CASR, CYP24A1, CYP27B1, IL6, KL, PTH, PTHLH, SLC34A1, TNF, TNFRSF11B, TNFSF11